Canonical and non-canonical JAK-STAT pathway and its subversion by BCR-ABL or mutant KIT
Co-operating STAT5 and AKT signaling pathways in chronic myeloid leukemia and mastocytosis: possible new targets of therapy. Siham Bibi, et al. Haematologica. 2014 Mar;99(3):417-429. PMC3943304, F6

The canonical and non-canonical JAK-STAT pathway and its subversion by BCR-ABL or mutant KIT. Cytokine receptors, devoid of any tyrosine kinase activity, are constitutively linked to members of the JAK protein family. JAK kinases are cytoplasmic kinases where many cancer driver mutations of constitutively active JAK kinases have been mapped acting in a similar fashion like cytoplasmic fusion kinases such as BCR-ABL1 or the transforming membrane TK mutant KIT D816V. Upon activation of the cytokine receptor by ligand binding, conformational changes occur in the intracytoplasmic tail of the receptor, leading to activation of JAKs by auto- and transphosphorylation. Activated JAKs phosphorylate many substrates, among which are also the essential STAT proteins. Parallel STAT dimers are thought to be efficiently transported into the cell nucleus viaassociating with importins, bind then to specific DNA sequences and to activate the transcription through many cell type specific protein partners on target gene regulatory loci. This canonical pathway can be diverted in the presence of mutant KIT receptors (particularly, but not only KIT D816V), or by BCR-ABL1, both oncogenic proteins being able to phosphorylate STAT5 without JAK involvement (red arrows) by direct tyrosine phosphorylation via their kinase domain. This cascade of signalization is negatively regulated by at least three different families of proteins: protein tyrosine phosphatases (PTPs: SHP, CD45, PTP1B/TC-PTP and overall poorly studied), SOCSs (suppressors of cytokine signaling: CIS, SOCS1–SOCS3) or PIAS proteins (protein inhibitors of activated stats). PTPs dephosphorylate and recycle STAT5, while SOCS and CIS proteins bind either to the STAT5 activating receptors or they bind rather to the TKs. STATs are also negatively regulated by protein inhibitors of activated STAT (PIASs), which act in the nucleus through several mechanisms. For example, PIAS1 and PIAS3 inhibit transcriptional activation by STAT1 and STAT3, respectively, by binding and blocking access to the DNA sequences they recognize. Moreover, two non-canonical pSTAT5 cytoplasmic retention systems were found to be present in CML and/or neoplastic MCs, namely pSTAT5 retention by SRC and HCK kinases or docking to the p85 regulatory subunit of PI3K via the GAB2 scaffold protein that controls then AKT signaling. These cytoplasmic retention systems might block nuclear accumulation of pSTAT5, keeping STAT5-mediated transcription at bay.

Automatic matches of the figure's words to Homo sapiens gene names (unchecked): KIT, JAK2, GAB2, SRC, STAT5A, MTOR, CCND1
